Candidate Homo sapiens genes, from OCR of the figure and alias matching: FAS

Caption: Metabolic reprogramming of T-cells during the activation process.Naïve T-cells are characterized by low energetic requirements which are maintained by oxidative phosphorylation (OXPHOS). After activation, effector T-cells show an increase in the glycolytic pathway, providing energy for a rapid proliferation. Fatty acid synthesis (FAS) and glutaminolysis are also increased for building blocks. Finally, memory T-cells rely on OXPHOS and fatty acid oxidation (FAO) for long-term survival activities and recall responses. Created with Adobe Illustrator version 27.
Paper: Metabolic reprogramming of the inflammatory response in the nervous system: the crossover between inflammation and metabolism. Jesus Amo-Aparicio, et al. Neural Regen Res. 2024 Oct;19(10):2189-2201. PMC11034585, F2
Pathway figure: Metabolic reprogramming of the inflammatory response in the nervous system: the crossover between inflammation and metabolism
